Truncated yet functional NOTCH2NL genes
Proteomics
Can Rise to the Challenge of Pseudogenes’
Coding Nature. Valeriia Vasylieva, et al. J Proteome Res. 2024 Dec 06;23(12). PMC11629383, F2

Truncated yet functional NOTCH2NL genes. A. Emergence of the NOTCH2NL genes (yellow) started from a partial duplication of the NOTCH2 gene (green) in the last common ancestor of humans, chimpanzees, and gorillas. This partial duplication yielded a pseudogene fusing the PDE4DIP gene and the duplicated first exons of NOTCH2. Then, unique to the human lineage, the pseudogene is thought to have been recycled through ectopic gene conversion, thereby regaining the NOTCH2 promoter and first exon. This first NOTCH2NL gene duplicated itself twice more to yield the 3 copies existing today. B. The NOTCH2 protein is a receptor for membrane-bound ligands like Delta-1 (DLL1). The protein contains a N-terminal domain, 36 EGF-like repeats, a juxtamembrane negative regulatory region (NRR), a protein-binding domain (RAM), ankyrin repeats (ANK), a Notch cytokine response region (NCR), a transcriptional activation domain (TAD), and C-terminal PEST domain enriched in proline, glutamate, serine, and threonine.146NOTCH2NLB, the most expressed NOTCH2NL gene, encodes a protein that has an N-terminal domain, 6 EGF-like repeats, and a C-terminal domain. This heavily truncated copy of NOTCH2 is secreted in the intercellular space and binds to NOTCH2 EGF-like repeats, thereby decreasing free DLL1 and upregulating the Noch signaling pathway. C. Quiescent neural stem cells (NSC) undergo asymmetrical self-renewal: one daughter cell returns to the stem cell state, while the other differentiates into a neural progenitor cell (NPC). NOTCH2NL is one of the drivers of the clonal expansion of cortical cortical progenitors

Automatic matches of the figure's words to Homo sapiens gene names (unchecked): NOTCH2, DLL1, IL4, MYC
